Olfr197 (MGI:MGI:3030031)
GO-CAM causal activity model. Organism: Mus musculus.

Annotated activities:
- Olfr197 acts causally upstream of or within sensory perception of smell [sequence alignment: PMID 14611657]
- Olfr197 acts causally upstream of or within G protein-coupled receptor signaling pathway [sequence alignment: PMID 14611657]
- Olfr197 has olfactory receptor activity [sequence alignment: PMID 14611657]
Other statements:
- Olfr197 (located in membrane) [sequence alignment: PMID 14611657]